EC 1.5.3.6: (R)-6-hydroxynicotine oxidase (BRENDA)
Synonyms: 6-HDNO, 6-hydroxy-D-nicotine oxidase, D-6-hydroxynicotine oxidase
MetaCyc pathways: nicotine degradation I (pyridine pathway); nicotine degradation III (VPP pathway)

Protein in Paenarthrobacter nicotinovorans: strain DSM 420 [Schenk 1998]; studied in [Grether-Beck 1994, Hinkkanen 1983, Decker 1972, Dai 1968, Decker 1967, Decker 1965, Stoltz 1998, Stoltz 1996a, Stoltz 1996b, Stoltz 1995, Brandsch 1993, Decker 1976, Bruhmuller 1972, M๖hler 1972, Koetter 2005, Kachalova 2010]; formerly Arthrobacter oxidans [Brandsch 1987, Swafford 1985, Brandsch 1992, Brandsch 1991, Mauch 1990, Brandsch 1989a, Brandsch 1989b, Brandsch 1986, Brandsch 1985]; formerly Arthrobacter oxidans; strain DSM 420 [Schenk 1999]; 6-hdno (Q8GAG1) [Fitzpatrick 2019]
Natural substrates and products in Paenarthrobacter nicotinovorans: (R)-6-hydroxynicotine + H2O + O2 -> 1-(6-hydroxypyrid-3-yl)-4-(methylamino)-butan-1-one + H2O2 (product: transcient product is 6-hydroxy-N-methylmyosmine that hydrolyses spontaneously) [Schenk 1998, Brandsch 1987]; (R)-6-hydroxynicotine + H2O + O2 -> 1-(6-hydroxypyrid-3-yl)-4-(methylamino)-butan-1-one + H2O2 [Grether-Beck 1994, Swafford 1985, Hinkkanen 1983, Decker 1972, Dai 1968, Decker 1967, Decker 1965, Schenk 1999, Stoltz 1998, Stoltz 1996a, Stoltz 1996b, Stoltz 1995, Brandsch 1993, Brandsch 1992, Brandsch 1991, Mauch 1990, Brandsch 1989a, Brandsch 1989b, Brandsch 1986, Brandsch 1985, Decker 1976, Bruhmuller 1972, M๖hler 1972]; enzyme production is induced by growing cells in D,L-nicotine as only source of carbon and nitrogen [Decker 1972, Decker 1967, Brandsch 1985]; it is synthesized only during the late logarithmic or early stationary phases of growth [Brandsch 1985]
Substrates and products in Paenarthrobacter nicotinovorans: (R)-6-hydroxynicotine + H2O + O2 -> 1-(6-hydroxypyrid-3-yl)-4-(methylamino)-butan-1-one + H2O2 (product: transcient product is 6-hydroxy-N-methylmyosmine that hydrolyses spontaneously) [Decker 1972]; 6-hydroxy-nornicotine + H2O + O2 -> 4-amino-1-(6-hydroxypyridin-3-yl)-butan-1-one + H2O2 [Decker 1965]; (R)-6-aminonicotine + H2O + O2 -> 1-(-aminopyridin-3-yl)-4-methylamino-butan-1-one + H2O2 [Bruhmuller 1972]; (R)-6-hydroxynicotine + H2O + electron acceptor -> 1-(6-hydroxypyrid-3-yl)-4-(methylamino)-butan-1-one + electron donor (as electron acceptors methylene blue and 2,6-dichlorophenolindophenol aerobically and anaerobically) [Bruhmuller 1972]; (R)-6-hydroxynicotine + H2O + O2 -> 1-(6-hydroxypyrid-3-yl)-4-(methylamino)-butan-1-one + H2O2 [M๖hler 1972, Fitzpatrick 2019]; (R)-4-(1-methylpyrrolidine-2-yl)phenol + H2O + O2 -> ? + H2O2 [Fitzpatrick 2019]; (R)-6-chloronicotine + H2O + O2 -> 4-amino-1-(6-chloropyridin-3-yl)-butan-1-one + H2O2 [Fitzpatrick 2019]; (R)-6-hydroxynornicotine + H2O + O2 -> 4-amino-1-(6-hydroxypyridin-3-yl)-butan-1-one + H2O2 [Fitzpatrick 2019]; (R)-nicotine + H2O + O2 -> 1-(pyrid-3-yl)-4-(methylamino)-butan-1-one + H2O2 [Fitzpatrick 2019]
Cofactors in Paenarthrobacter nicotinovorans: FAD (covalently bound to a histidine) [Schenk 1998, Grether-Beck 1994, Decker 1972, Schenk 1999, Stoltz 1995, Brandsch 1991, Decker 1976, Bruhmuller 1972]; FAD (FAD is bound via an (8alpha)-isoalloxazine-(N3)histidyl linkage) [Grether-Beck 1994, Stoltz 1998, Stoltz 1996a, Mauch 1990, Decker 1976]; FAD (an adenylate-binding domain is absent) [Brandsch 1987]; FAD [Swafford 1985, Hinkkanen 1983, Dai 1968, Decker 1967, Decker 1965, Brandsch 1992, Brandsch 1989a, Brandsch 1989b, Brandsch 1986, Brandsch 1985]; FAD (one mol FAD per mol enzyme) [Decker 1972, Bruhmuller 1972]; FAD (bound as N6-(2-aminoethyl)-FAD 50% activity of the wild type enzyme) [Stoltz 1996a]; FAD (formation of the bond to FAD proceeds autocatalytically) [Stoltz 1996a, Stoltz 1996b, Stoltz 1995, Brandsch 1991]; FAD (bound as N6-(6-carboxyhexyl)-FAD 60% activity of the wild type enzyme) [Stoltz 1996a]; FAD (bound as 8-(N-acetylcysteinyl)FAD 80% activity of the wild type enzyme, H71C mutant) [Stoltz 1996b]; FAD (flavinylation can be performed with purified apoenzyme post-translationally with chaperonins ATP, GroEL and GroES) [Brandsch 1993]; FAD FAD is bound via an (8alpha)-isoalloxazine-(N3)histidyl linkage [M๖hler 1972]; FAD covalently bound to a histidine [M๖hler 1972]
Metals and ions in Paenarthrobacter nicotinovorans: molybdate is not required for the induction of 6-hydroxy-D-nicotine [Grether-Beck 1994]
Activators (+) in Paenarthrobacter nicotinovorans: 2,6-dichlorophenolindophenol (the rate of the overall process is higher than with oxygen) [Decker 1972]; methylene blue (the rate of the overall process is higher than with oxygen) [Decker 1972]; glycerol-3-phosphate (activation of autocatalytical flavinylation of the enzyme in rabbit reticulocyte lysate) [Stoltz 1995]; glycerol (activation of autocatalytical flavinylation of the enzyme at 45% v/v) [Brandsch 1991]; sucrose (activation of autocatalytical flavinylation of the enzyme at 20%) [Brandsch 1991]; phosphoenolpyruvate (activation of autocatalytical flavinylation, together with FAD protects the enzyme of proteolytic cleavage) [Brandsch 1989a]; glycerate-3-phosphate (activation of autocatalytical flavinylation) [Brandsch 1989b]; glycerol-3-phosphate (activation of autocatalytical flavinylation) [Brandsch 1989b]
Inhibitors (-) in Paenarthrobacter nicotinovorans: 6-hydroxy-L-nicotine (competitive inhibitor) [Schenk 1998]; 6-hydroxy-L-nicotine [Decker 1967, Bruhmuller 1972]; 6-hydroxy-L-nicotine (at 0.12 M 50% inhibition) [Decker 1965]; Dithionitrobenzoic acid (inhibits holoenzyme formation from apoenzyme and FAD, can be prevented by addition of 2-mercaptoethanol) [Brandsch 1993]; 1-(6-hydroxypyrid-3-yl)-4-(methylamino)-butan-1-one [Bruhmuller 1972]; 3-(4-aminobutyl)-pyridine [Bruhmuller 1972]; D,L-2-Hydroxynicotine [Bruhmuller 1972]; Phenanthroline (inactivation above 1 mM) [Bruhmuller 1972]
Ki in Paenarthrobacter nicotinovorans: 0.02 mM for 6-hydroxy-L-nicotine [Schenk 1998]; 0.05 mM for 1-(6-hydroxypyrid-3-yl)-4-(methylamino)-butan-1-one [Bruhmuller 1972]; 0.7 mM for 3-(4-aminobutyl)-pyridine [Bruhmuller 1972]; 1.5 mM for 6-hydroxy-L-nicotine [Bruhmuller 1972]; 1.7 mM for D,L-2-Hydroxynicotine [Bruhmuller 1972]
KM in Paenarthrobacter nicotinovorans: 0.05 mM for 6-hydroxy-D-nicotine [Schenk 1998, Bruhmuller 1972]; 0.1 mM for 6-hydroxy-D-nicotine [Decker 1965]; 0.2 mM for 6-amino-D-nicotine [Bruhmuller 1972]; 0.2 mM for (R)-6-hydroxynicotine (wild-type, pH 8, 25°C) [Fitzpatrick 2019]; 0.2 mM for O2 (mutant E352Q, pH 8, 25°C) [Fitzpatrick 2019]; 0.21 mM for (R)-6-chloronicotine (wild-type, pH 8, 25°C) [Fitzpatrick 2019]; 0.32 mM for (R)-6-hydroxynicotine (mutant K348M, pH 8, 25°C) [Fitzpatrick 2019]; 0.34 mM for (R)-6-hydroxynornicotine (wild-type, pH 8, 25°C) [Fitzpatrick 2019]; 0.36 mM for (R)-4-(1-methylpyrrolidine-2-yl)phenol (wild-type, pH 8, 25°C) [Fitzpatrick 2019]; 0.43 mM for O2 (mutant E350Q, pH 8, 25°C) [Fitzpatrick 2019]; 0.83 mM for (R)-6-hydroxynornicotine (mutant K348M, pH 8, 25°C) [Fitzpatrick 2019]; 0.84 mM for (R)-nicotine (wild-type, pH 8, 25°C) [Fitzpatrick 2019]; 1.12 mM for (R)-6-hydroxynicotine (mutant E350A, pH 8, 25°C) [Fitzpatrick 2019]; 1.2 mM for O2 (mutant K348M, pH 8, 25°C) [Fitzpatrick 2019]; 1.8 mM for O2 (mutant E350A, pH 8, 25°C) [Fitzpatrick 2019]; 4.7 mM for O2 (wild-type, pH 8, 25°C) [Fitzpatrick 2019]; 5.5 mM for (R)-6-hydroxynicotine (mutant E350Q, pH 8, 25°C) [Fitzpatrick 2019]; 6 mM for (R)-6-hydroxynicotine (mutant E352Q, pH 8, 25°C) [Fitzpatrick 2019]
kcat in Paenarthrobacter nicotinovorans: 19.8 s-1 for 6-hydroxy-D-nicotine (30°C pH 9.2) [Decker 1972]; 0.26 s-1 for (R)-nicotine (mutant E350Q, pH 8, 25°C) [Fitzpatrick 2019]; 0.63 s-1 for (R)-6-hydroxynicotine (mutant E352Q, pH 8, 25°C) [Fitzpatrick 2019]; 0.85 s-1 for (R)-6-chloronicotine (mutant E350A, pH 8, 25°C) [Fitzpatrick 2019]; 1.5 s-1 for (R)-4-(1-methylpyrrolidine-2-yl)phenol (mutant E352Q, pH 8, 25°C) [Fitzpatrick 2019]; 5.4 s-1 for (R)-6-hydroxynornicotine (mutant K348M, pH 8, 25°C) [Fitzpatrick 2019]; 8.1 s-1 for (R)-6-hydroxynornicotine (wild-type, pH 8, 25°C) [Fitzpatrick 2019]; 9.3 s-1 for (R)-6-hydroxynicotine (mutant E350Q, pH 8, 25°C) [Fitzpatrick 2019]; 20 s-1 for (R)-6-hydroxynicotine (mutant E350A, pH 8, 25°C) [Fitzpatrick 2019]; 46 s-1 for (R)-6-hydroxynicotine (mutant K348M, pH 8, 25°C) [Fitzpatrick 2019]; 77 s-1 for (R)-6-hydroxynicotine (wild-type, pH 8, 25°C) [Fitzpatrick 2019]
kcat/KM in Paenarthrobacter nicotinovorans: 0.1 mM-1 s-1 for (R)-6-hydroxynicotine (mutant E352Q, pH 8, 25°C) [Fitzpatrick 2019]; 0.15 mM-1 s-1 for (R)-nicotine (wild-type, pH 8, 25°C) [Fitzpatrick 2019]; 1.7 mM-1 s-1 for (R)-6-hydroxynicotine (mutant E350Q, pH 8, 25°C) [Fitzpatrick 2019]; 3.2 mM-1 s-1 for O2 (mutant E352Q, pH 8, 25°C) [Fitzpatrick 2019]; 4 mM-1 s-1 for (R)-6-chloronicotine (wild-type, pH 8, 25°C) [Fitzpatrick 2019]; 4 mM-1 s-1 for (R)-4-(1-methylpyrrolidine-2-yl)phenol (wild-type, pH 8, 25°C) [Fitzpatrick 2019]; 6.5 mM-1 s-1 for (R)-6-hydroxynornicotine (mutant K348M, pH 8, 25°C) [Fitzpatrick 2019]; 11.5 mM-1 s-1 for O2 (mutant E350A, pH 8, 25°C) [Fitzpatrick 2019]; 16 mM-1 s-1 for O2 (wild-type, pH 8, 25°C) [Fitzpatrick 2019]; 17.8 mM-1 s-1 for (R)-6-hydroxynicotine (mutant E350A, pH 8, 25°C) [Fitzpatrick 2019]; 21 mM-1 s-1 for O2 (mutant E350Q, pH 8, 25°C) [Fitzpatrick 2019]; 24 mM-1 s-1 for (R)-6-hydroxynornicotine (wild-type, pH 8, 25°C) [Fitzpatrick 2019]; 39 mM-1 s-1 for O2 (mutant K348M, pH 8, 25°C) [Fitzpatrick 2019]; 144 mM-1 s-1 for (R)-6-hydroxynicotine (mutant K348M, pH 8, 25°C) [Fitzpatrick 2019]; 380 mM-1 s-1 for (R)-6-hydroxynicotine (wild-type, pH 8, 25°C) [Fitzpatrick 2019]
Specific activity in Paenarthrobacter nicotinovorans: 32 µmol/min/mg [Schenk 1998]; 28 µmol/min/mg [Hinkkanen 1983]; 0.06 µmol/min/mg (expressed in Escherichia coli HB101 cells) [Brandsch 1985]; 0.08 µmol/min/mg (wild type enzyme) [Brandsch 1985]; 22.5 µmol/min/mg [Bruhmuller 1972]
Function in Paenarthrobacter nicotinovorans: metabolism (a network of hydrogen-bonded residues in the active site is involved in binding the neutral form of the amine substrate, followed by the transfer of a hydride from the amine to the flavin. There is no solvent isotope effect on the kcat/Kamine value with either (R)-6-hydroxynicotine or the slower substrate (R)-6-hydroxynornicotine. Only the neutral form of the substrate and the correctly protonated form of the enzyme bind. The active-site residues Lys348, Glu350, and Glu352 are all properly positioned for substrate binding) [Fitzpatrick 2019]
Localisation in Paenarthrobacter nicotinovorans: soluble [Brandsch 1992]; cytoplasm [Brandsch 1985]
Variants in Paenarthrobacter nicotinovorans: H71C (only residual enzyme activity) [Stoltz 1998]; P73A (unable to bind FAD) [Stoltz 1998]; H71C (80% activity of wild-type) [Stoltz 1996b]; C136S (5% of wild-type activity, slight activation with glycerol-3-phosphate and FAD) [Brandsch 1993]; C136S/C260S (no activity, no activation with glycerol-3-phosphate and FAD) [Brandsch 1993]; C260S (15% of wild-type activity, no activation with glycerol-3-phosphate and FAD) [Brandsch 1993]; C433S (40% of wild-type activity, 50% activation with glycerol-3-phosphate and FAD) [Brandsch 1993]; C433S (deletions F448 and R449, no activity, no activation with glycerol-3-phosphate and FAD) [Brandsch 1993]; C59S (40% of wild-type activity, no activation with glycerol-3-phosphate and FAD) [Brandsch 1993]; R67A (no enzyme activity, no flavinylation) [Mauch 1990]; R67K (3% activity of wild-type, better flavinylation rate than wild type enzyme) [Mauch 1990]; S68A (80% activity of wild-type, flavinylation) [Mauch 1990]; E350A (substitution decreases the kcat/Kamine value by about 20fold) [Fitzpatrick 2019]; E350Q (substitution decreases the kcat/Kamine value by about 220fold) [Fitzpatrick 2019]; E352Q (substitution decreases the kcat/Kamine value about 3800fold) [Fitzpatrick 2019]; K348M (substitution has only a small effect on the kinetic parameters) [Fitzpatrick 2019]
Subunits in Paenarthrobacter nicotinovorans: monomer [Schenk 1998, Grether-Beck 1994, Hinkkanen 1983, Decker 1972, Schenk 1999, Bruhmuller 1972]; x * 49000, calculated from sequence [Fitzpatrick 2019]
Molecular weight in Paenarthrobacter nicotinovorans: 48980 Da (with FAD, amino acid analysis) [Schenk 1998]; 50000 Da (SDS-PAGE) [Hinkkanen 1983]; 56000 Da (fusion protein between 6-hydroxy-D-nicotine oxidase and the mitochondrial targeting sequence of Neurospora crassa F0-ATPase subunit 9) [Stoltz 1996a]; 48000 Da (SDS-PAGE) [Brandsch 1992]; 52000 Da (expression in Escherichia coli maxicells) [Brandsch 1986, Brandsch 1985]; 53000 Da (sedimentation equilibrium and SDS-PAGE) [Bruhmuller 1972]
pH optimum in Paenarthrobacter nicotinovorans: 9.2 (assay at) [Dai 1968, Decker 1967]; 8 (in 0.1 M Tris-HCl buffer) [Bruhmuller 1972]; 8.5 (0.1 M glycine-NaOH buffer) [Bruhmuller 1972]
pH stability in Paenarthrobacter nicotinovorans: 6 (below this pH inactivation) [Bruhmuller 1972]
Thermal stability in Paenarthrobacter nicotinovorans: 30 °C (the ability of building the holoenzyme is abolished in absence of glycerol) [Brandsch 1991]; 56 °C (denaturation of the holoenzyme) [Brandsch 1989a]; 45 °C (inactivation above this temperature) [Bruhmuller 1972]
Storage in Paenarthrobacter nicotinovorans: 4°C, fairly stable at neutral or alkaline pH in presence of 10 mM mercaptoethanol [Bruhmuller 1972]
Crystal structure in Paenarthrobacter nicotinovorans: fusion protein with glutathione S-transferase [Schenk 1998]; hanging dropp method, the crystal structure of 6-hydroxy-D-nicotine oxidase is solved by X-ray diffraction analysis in three crystal forms at resolutions up to 1.9 A [Koetter 2005]; a comparison of the substrate-binding modes of 6-hydroxy-D-nicotine oxidase and 6-hydroxy-L-nicotine oxidase, EC 1.5.3.5, based on models of complexes with the D-substrate, suggests that the two enzymes orient the enantiomeric substrates in mirror symmetry with respect to the plane of the flavin [Kachalova 2010]
Cloning in Paenarthrobacter nicotinovorans: expressed in Escherichia coli HB101 as a 6-hydroxy-D-nicotine oxidase/glutathione S-transferase fusion protein [Schenk 1998]; expressed in Escherichia coli HB101 [Brandsch 1987, Mauch 1990, Brandsch 1985]; expressed in Escherichia coli S30 wild type and mutants [Stoltz 1998]; expressed in Saccharomyces cerevisiae as a fusion protein between 6-hydroxy-D-nicotine oxidase and the mitochondrial targeting sequence of Neurospora crassa F0-ATPase subunit 9 (Su9-6-HDNO) and translated into rabbit reticulocyte lysate [Stoltz 1996a]; expressed in Escherichia coli JM109 [Stoltz 1996b, Brandsch 1993, Brandsch 1989a]; expressed in Escherichia coli JM109 as a fusion protein with dimethylglycine dehydrogenase and translated into rabbit reticulocyte lysate [Stoltz 1995]; expressed in Escherichia coli JM109 as a beta-galactosidase/6-hydroxynicotine oxidase fusion protein [Brandsch 1991]; expression is temperature dependent, higher specific activities are found at 30°C than at 37°C [Brandsch 1989a]; expressed in Escherichia coli JM101 [Brandsch 1989b]; expressed in Escherichia coli K12 strain HB101, maxicells [Brandsch 1986]; expression in Escherichia coli [Kachalova 2010]
Purification in Paenarthrobacter nicotinovorans: partially [Decker 1967]
Names used in Paenarthrobacter nicotinovorans: 6-hydroxy-D-nicotine oxidase [Koetter 2005]

References:
[Schenk 1998] Schenk, S.; Hoelz, A.; Krauss, B.; Decker, K. Gene structures and properties of enzymes of the plasmid-encoded nicotine catabolism of Arthrobacter nicotinovorans (1998), J. Mol. Biol., 284, 1323-1339.
[Grether-Beck 1994] Grether-Beck, S.; Igloi, G.L.; Pust, S.; Schilz, E.; Decker, K.; Brandsch, R. Structural analysis and molybdenum-dependent expression of the pAO1-encoded nicotine dehydrogenase genes of Arthrobacter nicotinovorans (1994), Mol. Microbiol., 13, 929-936.
[Brandsch 1987] Brandsch, R.; Hinkkanen, A.E.; Mauch, L.; Nagursky, H.; Decker, K. 6-Hydroxy-D-nicotine oxidase of Arthrobacter oxidans. Gene structure of the flavoenzyme and its relationship to 6-hydroxy-L-nicotine oxidase (1987), Eur. J. Biochem., 167, 315-320.
[Swafford 1985] Swafford, J.R.; Reeves, H.C.; Brandsch, R. Localization of the enantiozymes of 6-hydroxy-nicotine oxidase in Arthrobacter oxidans by electron immunochemistry (1985), J. Bacteriol., 163, 792-795.
[Hinkkanen 1983] Hinkkanen, A.; Lilius, E.M.; Nowack, J.; Maas, R.; Decker, K. Purification of the flavoproteins 6-hydroxy-D- and 6-hydroxy-L-nicotine oxidase using hydrophobic affinity chromatography (1983), Hoppe-Seyler's Z. Physiol. Chem., 364, 801-806.
[Decker 1972] Decker, K.; Dai, V.D.; Möhler, H.; Bruhmuller, M. D- and L-6-hydroxynicotine oxidase, enantioenzymes of Arthrobacter oxidans (1972), Z. Naturforsch. B, 27, 1072-1073.
[Dai 1968] Dai, V.D.; Decker, K.; Sund, H. Purification and properties of L-6-hydroxynicotine oxidase (1968), Eur. J. Biochem., 4, 95-102.
[Decker 1967] Decker, K.; Dai, V.D. Mechanism and specifcity of L- and D-6-hydroxynicotine oxidase (1967), Eur. J. Biochem., 3, 132-138.
[Decker 1965] Decker, K.; Bleeg, H. Induction and purification of stereospecific nicotine oxidizing enzymes from Arthrobacter oxidans (1965), Biochim. Biophys. Acta, 105, 313-324.
[Schenk 1999] Schenk, S.; Decker, K. Horizontal gene transfer involved in the convergent evolution of the plasmid-encoded enantioselective 6-hydroxynicotine oxidases (1999), J. Mol. Evol., 48, 178-186.
[Stoltz 1998] Stoltz, M.; Brandsch, R. The conformational change induced by FAD in covalently flavinylated 6-hydroxy-D-nicotine oxidase does not require (8alpha)FAD(N3)histidyl bond formation (1998), J. Biochem., 123, 445-449.
[Stoltz 1996a] Stoltz, M.; Rassow, J.; Bueckmann, A.F.; Brandsch, R. Covalent attachment of FAD derivatives to a fusion protein consisting of 6-hydroxy-D-nicotine oxidase and a mitochondrial presequence. Folding, enzyme activity, and import of the modified protein into yeast mitochondria (1996), J. Biol. Chem., 271, 25208-25212.
[Stoltz 1996b] Stoltz, M.; Henninger, H.P.; Brandsch, R. The design of an alternative, covalently flavinylated 6-hydroxy-D-nicotine oxidase by replacing the FAD-binding histidine by cysteine and reconstitution of the holoenzyme with 8-(methylsulfonyl)FAD (1996), FEBS Lett., 386, 194-196.
[Stoltz 1995] Stoltz, M.; Rysavy, P.; Kalousek, F.; Brandsch, R. Folding, flavinylation, and mitochondrial import of 6-hydroxy-D-nicotine oxidase fused to the presequence of rat dimethylglycine dehydrogenase (1995), J. Biol. Chem., 270, 8016-8022.
[Brandsch 1993] Brandsch, R.; Bichler, V.; Mauch, L.; Decker, K. Cysteine to serine replacements in 6-hydroxy-D-nicotine oxidase. Consequences for enzyme activity, cofactor incorporation, and formation of high molecular weight protein complexes with molecular chaperones (GroEL) (1993), J. Biol. Chem., 268, 12724-12729.
[Brandsch 1992] Brandsch, R.; Bichler, V.; Schmidt, M.; Buchner, J. GroE dependence of refolding and holoenzyme formation of 6-hydroxy-D-nicotine oxidase (1992), J. Biol. Chem., 267, 20844-20849.
[Brandsch 1991] Brandsch, R.; Bichler, V. Autoflavinylation of apo6-hydroxy-D-nicotine oxidase (1991), J. Biol. Chem., 266, 19056-19062.
[Mauch 1990] Mauch, L.; Bichler, V.; Brandsch, R. Lysine can replace arginine 67 in the mediation of covalent attachment of FAD to histidine 71 of 6-hydroxy-D-nicotine oxidase (1990), J. Biol. Chem., 265, 12761-12762.
[Brandsch 1989a] Brandsch, R.; Bichler, V.; Krauss, B. Binding of FAD to 6-hydroxy-D-nicotine oxidase apoenzyme prevents degradation of the holoenzyme (1989), Biochem. J., 258, 187-192.
[Brandsch 1989b] Brandsch, R.; Bichler, V. Covalent cofactor binding to flavoenzymes requires specific effectors (1989), Eur. J. Biochem., 182, 125-128.
[Brandsch 1986] Brandsch, R.; Faller, W.; Schneider, K. Plasmid pAO1 of Arthrobacter oxidans encodes 6-hydroxy-D-nicotine oxidase: cloning and expression of the gene in Escherichia coli (1986), Mol. Gen. Genet., 202, 96-101.
[Brandsch 1985] Brandsch, R.; Bichler, V. In vivo and in vitro expression of the 6-hydroxy-D-nicotine oxidase gene of Arthrobacter oxidans, cloned into Escherichia coli, as an enzymatically active, covalently flavinylated polypeptide (1985), FEBS Lett., 192, 204-208.
[Decker 1976] Decker, K. Structure and synthesis of a flavoprotein with covalently bound FAD (1976), Trends Biochem. Sci., 1, 184-185.
[Bruhmuller 1972] Bruhmuller, M.; Möhler, H.; Decker, K. Covalently bound flavin in D-6-hydroxynicotine oxidase from Arthrobacter oxidans. Purification and properties of D-6-hydroxynicotine oxidase (1972), Eur. J. Biochem., 29, 143-151.
[M๖hler 1972] M๖hler, H.; Bruhmuller, M.; Decker, K. Covalently bound flavin in D-6-hydroxynicotine oxidase from Arthrobacter oxidans. Identification of the 8 -(N-3-histidyl)-riboflavin-linkage between FAD and apoenzyme (1972), Eur. J. Biochem., 29, 152-155.
[Koetter 2005] Koetter, J.W.; Schulz, G.E. Crystal structure of 6-hydroxy-D-nicotine oxidase from Arthrobacter nicotinovorans (2005), J. Mol. Biol., 352, 418-428.
[Kachalova 2010] Kachalova, G.S.; Bourenkov, G.P.; Mengesdorf, T.; Schenk, S.; Maun, H.R.; Burghammer, M.; Riekel, C.; Decker, K.; Bartunik, H.D. Crystal structure analysis of free and substrate-bound 6-hydroxy-L-nicotine oxidase from Arthrobacter nicotinovorans (2010), J. Mol. Biol., 396, 785-799.
[Fitzpatrick 2019] Fitzpatrick, P.F.; Dougherty, V.; Subedi, B.; Quilantan, J.; Hinck, C.S.; Lujan, A.I.; Tormos, J.R. Mechanism of the flavoprotein D-6-hydroxynicotine oxidase Substrate specificity, pH and solvent isotope effects, and roles of key active-site residues (2019), Biochemistry, 58, 2534-2541 .